MNXR95870: Acyl-phosphate:glycerol-3-phosphate acyltransferase (C14:0)

Reaction: 1-tetradecanoyl-sn-glycerol 3-phosphate + phosphate = Tetradecanoyl-phosphate (n-C14:0) + sn-glycerol 3-phosphate
Not balanced or not checked.

The same reaction in each source database:
- BiGG APG3PAT140 (Acyl-phosphate:glycerol-3-phosphate acyltransferase (C14:0)): 1-tetradecanoyl-sn-glycerol 3-phosphate + H+ + Phosphate = Glycerol 3-phosphate + Tetradecanoyl-phosphate (n-C14:0)
